Reaction: H2O + N6-Methyl-AMP <-> IMP + Methylamine (SABIO-RK)

Arabidopsis thaliana: In cyclic amidines (EC 3.5.4), ADK1 (O82514). Source: m6A RNA Degradation Products Are Catabolized by an Evolutionarily Conserved N6-Methyl-AMP Deaminase in Plant and Mammalian Cells (PMID 29884623).
  N6-Methyl-AMP + H2O => Methylamine + IMP; rate law Michaelis-Menten; recombinant; 30 °C; concentration(unknown compound) 0.00193 mg/ml, concentration(N6-Methyl-AMP) 0.0001 to 0.018 M, kcat/Km(N6-Methyl-AMP) 1.1 M^-1 s^-1, kcat 0.0081 ± 0.0017 s^-1, Km(N6-Methyl-AMP) 0.00708 ± 0.00162 M
Arabidopsis thaliana: In cyclic amidines (EC 3.5.4), MAPDA (Q8LPL7). Source: m6A RNA Degradation Products Are Catabolized by an Evolutionarily Conserved N6-Methyl-AMP Deaminase in Plant and Mammalian Cells (PMID 29884623).
  N6-Methyl-AMP + H2O => IMP + Methylamine; rate law Michaelis-Menten; recombinant; 30 °C; Km(N6-Methyl-AMP) 3.17e-06 ± 3.1e-07 M, concentration(unknown compound) 0.00193 mg/ml, kcat/Km(N6-Methyl-AMP) 6.6e+04 M^-1 s^-1, concentration(N6-Methyl-AMP) 5e-07 to 8e-05 M, kcat 0.21 ± 0.002 s^-1
  H2O + N6-Methyl-AMP => Methylamine + IMP
Arabidopsis thaliana: In cyclic amidines (EC 3.5.4), ADK2 (Q9FK35). Source: m6A RNA Degradation Products Are Catabolized by an Evolutionarily Conserved N6-Methyl-AMP Deaminase in Plant and Mammalian Cells (PMID 29884623).
  H2O + N6-Methyl-AMP => Methylamine + IMP; rate law Michaelis-Menten; recombinant; 30 °C; concentration(N6-Methyl-AMP) 0.0001 to 0.018 M, kcat 0.0088 ± 0.0004 s^-1, Km(N6-Methyl-AMP) 0.00322 ± 0.0006 M, kcat/Km(N6-Methyl-AMP) 2.7 M^-1 s^-1, concentration(unknown compound) 0.00193 mg/ml
Aspergillus nidulans: In cyclic amidines (EC 3.5.4), ANIA_00662 (C8VRT4). Source: m6A RNA Degradation Products Are Catabolized by an Evolutionarily Conserved N6-Methyl-AMP Deaminase in Plant and Mammalian Cells (PMID 29884623).
  N6-Methyl-AMP + H2O => IMP + Methylamine; rate law Michaelis-Menten; recombinant; 30 °C; concentration(N6-Methyl-AMP) 5e-07 to 8e-05 M, concentration(unknown compound) 0.00193 mg/ml, Km(N6-Methyl-AMP) 2.7e-06 ± 5.4e-07 M, kcat 0.021 ± 0.0025 s^-1, kcat/Km(N6-Methyl-AMP) 7800 M^-1 s^-1